MNXR178016: thiol S-methyltransferase

Reaction: S-adenosyl-L-homocysteine (MNXM1102167) + a methyl thioether (MNXM61932) = S-adenosyl-L-methionine (MNXM1363767) + Thiols (MNXM683597)
Not balanced or not checked.
EC numbers: 2.1.1.9 (thiol S-methyltransferase)

The same reaction in each source database:
- ModelSEED rxn27315 (thiol S-methyltransferase; S-adenosyl-L-methionine:thiol S-methyltransferase; S-methyltransferase; THIOL-S-METHYLTRANSFERASE-RXN.c; TMT; thiol methyltransferase): S-Adenosyl-L-methionine + Thiols = S-Adenosyl-homocysteine + H+ + Methyl-thioethers
